Organism: Homo sapiens
Source: CORUM
Cell line: HeLa S3 cells
Purification: coimmunoprecipitation
Reference: PMID 26416890

Subunits (2):
- BAP1 (BRCA1 associated deubiquitinase 1): Ubiquitin carboxyl-terminal hydrolase BAP1
- ASXL2 (ASXL transcriptional regulator 2): Putative Polycomb group protein ASXL2

Complex: ASXL2-BAP1 complex
Functions: protein deubiquitination; cellular senescence
